The natural history of antibiotics
The natural history of antibiotics. Jon Clardy, et al. Curr Biol. ;19(11):R437-R441. PMC2731226, F1

(A) Penicillin. The modular portion of the penicillin pathway is shown; each circle or oval represents a separate protein domain, and the domains are organized into three modules (red, blue, and green). These modules comprise a single ten-domain protein, isopenicillin N synthetase. The logic of penicillin synthesis is similar to that of protein synthesis by the ribosome: each newly-arrived building block gets linked to its module and then bonded to the nascent peptide chain attached to the upstream module. Bond formation translocates the chain to the downstream module. 1) α-aminoadipate, a nonproteinogenic amino acid, is selected and activated by the blue module. 2) The activated form of α-aminoadipate is loaded onto the carrier domain of the blue module. 3) Cysteine is selected and activated by the red module. 4) Cysteine is linked to the red module and then coupled to the α-aminoadipate linked to the blue module, forming a peptide bond and translocating the chain to the red module. 5) Valine is selected and activated by the green module. 6) Valine is linked to the green module and then coupled to the α-aminoadipate-cysteine dipeptide linked to the red module, forming a new peptide bond and translocating the chain to the green module. 7) The chain is released from the green module. Post-assembly modifications convert the penicillin precursor into penicillin N. (B) Tetracyline. The enzymes in the early part of the tetracycline pathway are distant homologs of fatty acid synthase (FAS); like FAS, they iteratively couple C2 building blocks (colored red, green, and blue) to synthesize a long chain. By omitting the beta-carbon reduction and subsequent steps, the tetracycline pathway produces a polyketone chain rather than a saturated lipid chain. Three enzymes control the cyclization of the polyketone chain into a precursor with four fused rings, and post-assembly modifications convert the precursor into tetracycline. (C) Streptomycin. Three different sets of enzymes convert the primary metabolite glucose-6-phosphate into the three building blocks of streptomycin, colored blue, red, and green. Two coupling enzymes related to sugar-coupling enzymes from primary metabolic pathways link these building blocks, and post-assembly modifications turn the nascent trisaccharide into streptomycin. (D) Thiocillin. The last fourteen amino acids of a 52-residue peptide undergo thirteen post-translational modifications – including cleavage of the 38-residue ‘leader peptide’ – to become thiocillin. Only a single residue – a threonine (shown in black in the lower left-hand portion of the molecule) – remains unmodified.
